(GlcNAc)2 (Man)5
KEGG glycan G01917

Properties
  Mass: 1235.1
  Composition: (GlcNAc)2 (Man)5

Cross-references
  CCSD
  :
  2842
  2847
  5854
  5858
  5861
  5863
  8529
  10557
  13162
  18283
  19847
  21671
  21734
  23967
  23979
  25020
  28879
  39413
  47139
  47140
  GlyTouCan:
  G24599MW
  JCGGDB:
  JCGG-STR026756
